MNXR185088: reaction in the MetaNetX namespace

Reaction: 5'-deoxyadenosine + L-methionine + Divinylprotochlorophyllide = S-adenosyl-L-methionine + 13(1)-Oxo-Mg-protoporphyrin IX 13-monomethyl ester
Mass and charge balanced.
Compounds:
- 5'-deoxyadenosine (MNXM1103313; chebi:17319), C10H13N5O3, charge 0, SMILES C[C@H]1O[C@@H](N2C=NC3=C2N=CN=C3N)[C@H](O)[C@@H]1O
- L-methionine (MNXM738804; chebi:57844), C5H11NO2S, charge 0, SMILES CSCC[C@H]([NH3+])C(=O)[O-]
- Divinylprotochlorophyllide (MNXM741308; seedM:cpd08631), C35H29MgN4O5, charge -1, SMILES C=CC1=C(C)C2=N/C1=C\C1=C(C)C3=C4/C(=C5\N=C(/C=C6/C(C)=C(C=C)/C(=C/2)N6[Mg]N14)C(C)=C5CCC(=O)[O-])[C@@H](C(=O)OC)C3=O
- S-adenosyl-L-methionine (MNXM1363767; chebi:59789), C15H23N6O5S, charge 1, SMILES C[S+](CC[C@H]([NH3+])C(=O)[O-])C[C@H]1O[C@@H](N2C=NC3=C2N=CN=C3N)[C@H](O)[C@@H]1O
- 13(1)-Oxo-Mg-protoporphyrin IX 13-monomethyl ester (MNXM90592; seedM:cpd08630), C35H30MgN4O5, charge -2, SMILES C=CC1=C(C)C2=N/C1=C\C1=C(C)C(C([O-])=CC(=O)OC)=C3/C=C4\N=C(/C=C5/C(C)=C(C=C)/C(=C/2)N5[Mg]N13)C(C)=C4CCC(=O)[O-]

The same reaction in each source database:
- ModelSEED rxn43329: S-Adenosyl-L-methionine + 13(1)-Oxo-Mg-protoporphyrin IX 13-monomethyl ester = L-Methionine + H+ + 5'-Deoxyadenosine + Divinylprotochlorophyllide
